# PFKP
Type: protein
Organism: Homo sapiens
Identifier: Q01813
Protein name: ATP-dependent 6-phosphofructokinase, platelet type

Curated causal relations that act on it:
beta-D-fructofuranose 2,6-bisphosphate (small molecule) up-regulates the activity of PFKP by binding.
  Evidence (PMID 19454274; Homo sapiens): The PFKFB enzymes synthesize fructose-2,6-bisphosphate (F2,6BP) which allosterically activates 6-phosphofructo-1-kinase (PFK-1), a rate-limiting enzyme and essential control point in the glycolytic pathway. PFK-1 is inhibited by ATP when energy stores are abundant and F2,6BP can override this inhibition and enhance glucose uptake and glycolytic flux

OGA (Protein O-GlcNAcase) up-regulates the activity of PFKP by deglycosylation at Ser540 (VMVPATVsNNVPGSD).
  Evidence (PMID 26399441; Homo sapiens): Our previous investigation on O-GlcNAcylation of PFK1 has demonstrated that O-GlcNAcylation inhibits PFK1 enzyme activity In cells, a single set of antagonistic enzymes-O-GlcNAc transferase (OGT) and O-GlcNAc hydrolase are responsible for the addition and removal of GlcNAc moiety, respectively.

AKT1 (RAC-alpha serine/threonine-protein kinase) up-regulates the quantity of PFKP by phosphorylation.
  Evidence (PMID 29038421; Homo sapiens): A reduction in AKT expression as a result of AKT1 shRNA expression or MK-2206 treatment decreased the half-life of endogenous PFKP, while the expression of active Myr-AKT1 prolonged the half-life of PFKP. In addition, depletion of endogenous PFKP and reconstitution of RNAi resistant WT Flag-rPFKP or Flag-rPFKP S386A expression in U251 or U87 and EGFRvIII cells revealed that the S386A mutation abolished PFKP phosphorylation induced by EGF, constitutively active Myr-AKT1, and EGFRvIII.

PTEN (Phosphatidylinositol 3,4,5-trisphosphate 3-phosphatase and dual-specificity protein phosphatase PTEN) down-regulates the activity of PFKP by dephosphorylation at Ser386 (AVRLRGRsFAGNLNT) (indirect).
  Evidence (PMID 29038421; Homo sapiens): In addition, AKT phosphorylation and PFKP S386 phosphorylation and PFKP expression levels were inversely correlated with PTEN expression levels, suggesting that PTEN inhibits PFKP S386 phosphorylation and reduces PFKP stability through inhibition of AKT. These results indicate that AKT activation resulted from PTEN loss or EGFR dependent PI3K activation induces PFKP upregulation.

OGT (UDP-N-acetylglucosamine--peptide N-acetylglucosaminyltransferase 110 kDa subunit) down-regulates the activity of PFKP by glycosylation at Ser540 (VMVPATVsNNVPGSD).
  Evidence (PMID 26399441; Homo sapiens, A-549 cell): Our previous investigation on O-GlcNAcylation of PFK1 has demonstrated that O-GlcNAcylation inhibits PFK1 enzyme activity In cells, a single set of antagonistic enzymes-O-GlcNAc transferase (OGT) and O-GlcNAc hydrolase are responsible for the addition and removal of GlcNAc moiety, respectively.

CyclinD3/CDK6 (complex: CCND3, CDK6) down-regulates the activity of PFKP by phosphorylation at Ser679 (MQQGGAPsPFDRNFG).
  Evidence (PMID 28607489; Homo sapiens, T-lymphocyte): Here, using human cancer cells and patient-derived xenografts in mice, we show that the cyclin D3–CDK6 kinase phosphorylates and inhibits the catalytic activity of two key enzymes in the glycolytic pathway, 6-phosphofructokinase and pyruvate kinase M2. Phosphomimicking mutants of PFKP (S679E) or PKM2 (S37E) displayed decreased catalytic activity